(5Z)-dodecenoate Biosynthesis

ModelSEED biochemistry holds 8 reactions in this class.

Broader classes: Unsaturated Fatty Acid Biosynthesis; Fatty Acid Biosynthesis; Fatty Acid and Lipid Biosynthesis

Pathways whose reactions all fall in this class (2):
- (5Z)-dodecenoate biosynthesis I (7 reactions)
- (5Z)-dodecenoate biosynthesis II (7 reactions)